Candidate Homo sapiens genes, from OCR of the figure and alias matching: MIAT, MEG3, LINC02402, INS, INSR

Caption: lncRNA-miRNA regulation mechanism diagram based on the insulin signaling pathway.
Paper: Research Status of Differentially Expressed Noncoding RNAs in Type 2 Diabetes Patients. Rou Shi, et al. Biomed Res Int. 2020;2020:3816056. PMC7683115, F6
Pathway figure: lncRNA-miRNA regulation mechanism diagram based on the insulin signaling pathway
